iEC1364_W: Glycine and Serine Metabolism
Organism: Escherichia coli W
14 reactions and 15 genes.
The model file names no subsystems; reactions are grouped by the subsystem or pathway that their identifiers have in BiGG, VMH, KEGG or MetaCyc, so a group may be only a fragment of its pathway.

1. D-serine dehydrogenase (DSERDHr)
   NADP+ + D-Serine ⇌ 2-Aminomalonate semialdehyde + H+ + NADPH  (cytosol)
   Genes: ydfG
   Rhea 30107, 30109; MetaNetX MNXR97797

2. L-serine dehydrogenase (LSERDHr), EC 1.1.1.276
   NADP+ + L-Serine ⇌ 2-Aminomalonate semialdehyde + H+ + NADPH  (cytosol)
   Genes: ydfG
   Rhea 21596, 21599; KEGG R06126; MetaNetX MNXR101242

3. Glycerate kinase (GLYCK2), EC 2.7.1.31, 2.7.1.165
   ATP + (R)-Glycerate → D-Glycerate 2-phosphate + ADP + H+  (cytosol)
   Genes: garK
   Rhea 27380, 27378; KEGG R08572; MetaNetX MNXR100329

4. N-methyltryptophan oxidase (MTRPOX), EC 1.5.3.2
   N-Methyltryptophan + H2O + O2 → Formaldehyde + Hydrogen peroxide + L-Tryptophan  (cytosol)
   Genes: solA
   Rhea 28009, 28008; MetaNetX MNXR101761

5. Phosphoglycerate dehydrogenase (PGCD), EC 1.1.1.95
   3-Phospho-D-glycerate + NAD+ → 3-Phosphohydroxypyruvate + H+ + NADH  (cytosol)
   Genes: serA
   Rhea 12644, 12643; KEGG R01513; MetaNetX MNXR102527

6. Phosphoserine transaminase (PSERT), EC 2.6.1.52
   3-Phosphohydroxypyruvate + L-Glutamate → 2-Oxoglutarate + O-Phospho-L-serine  (cytosol)
   Genes: serC
   Rhea 14331, 14329; KEGG R04173; MetaNetX MNXR103225

7. Phosphoserine phosphatase (L-serine) (PSP_L), EC 3.1.3.3
   H2O + O-Phospho-L-serine → Phosphate + L-Serine  (cytosol)
   Genes: serB
   Rhea 21208, 21211; KEGG R00582; MetaNetX MNXR103260

8. Glycine hydroxymethyltransferase, reversible (GHMT2r), EC 2.1.2.1
   L-Serine + 5,6,7,8-Tetrahydrofolate ⇌ Glycine + H2O + 5,10-Methylenetetrahydrofolate  (cytosol)
   Genes: glyA
   Rhea 15481, 15483; KEGG R00945; MetaNetX MNXR100142

9. Glycine C-acetyltransferase (GLYAT), EC 2.3.1.29, 2.3.1.37
   Acetyl-CoA + Glycine ⇌ L-2-Amino-3-oxobutanoate + CoA  (cytosol)
   Genes: kbl
   Rhea 20736, 20737; KEGG R00371; MetaNetX MNXR100313

10. L-serine deaminase (SERD_L), EC 4.3.1.15, 4.3.1.19, 4.3.1.17
   L-Serine → Ammonium + Pyruvate  (cytosol)
   Genes: tdcG or sdaA or sdaB or tnaA
   Rhea 19170, 19169; KEGG R00220, R00223; MetaNetX MNXR104339

11. Phospho-L-serine phosphatase (periplasmic) (PSP_Lpp), EC 3.1.3.3
   H2O + O-Phospho-L-serine → Phosphate + L-Serine  (periplasm)
   Genes: aphA
   Rhea 21208, 21211; KEGG R00582; MetaNetX MNXR103260

12. Sarcosine oxidase (SARCOX), EC 1.5.3.1
   H2O + O2 + Sarcosine → Formaldehyde + Glycine + Hydrogen peroxide  (cytosol)
   Genes: solA
   Rhea 13315, 13314; KEGG R00610; MetaNetX MNXR104272

13. D-serine deaminase (SERD_D), EC 4.3.1.18
   D-Serine → Ammonium + Pyruvate  (cytosol)
   Genes: dsdA
   Rhea 13980, 13979; KEGG R00221; MetaNetX MNXR104338

14. L-threonine dehydrogenase (THRD), EC 1.1.1.103
   NAD+ + L-Threonine → L-2-Amino-3-oxobutanoate + H+ + NADH  (cytosol)
   Genes: tdh
   Rhea 13161, 13164; KEGG R01465; MetaNetX MNXR103402

Genes: ydfG, glyA, kbl, garK, solA, serA, serC, serB, aphA, dsdA, tdcG, sdaA, sdaB, tnaA, tdh